cAMP-dependent protein kinase catalytic subunit gamma (gene PRKACG, UniProt P22612, HMDBP01207, locus 9q13); also called PKA C-gamma

Organism: Homo sapiens
EC: 2.7.11.11
General function: Involved in protein serine/threonine kinase activity
Specific function: Phosphorylates a large number of substrates in the cytoplasm and the nucleus
Domains: Pkinase (PF00069)

Associated metabolites
Cyclic AMP; Adenosine triphosphate; ADP

Gene Ontology
Function: catalytic activity; protein kinase activity; protein serine/threonine kinase activity; adenyl nucleotide binding; binding; adenyl ribonucleotide binding; atp binding; purine nucleoside binding; nucleoside binding; kinase activity; transferase activity, transferring phosphorus-containing groups; transferase activity
Process: metabolic process; phosphorylation; phosphate metabolic process; phosphorus metabolic process; cellular metabolic process; protein amino acid phosphorylation

References
PMID 15489334, PMID 15164053, PMID 17344846, PMID 2342480, PMID 9598317